Attenuating Effect of Low-Intensity Pulsed Ultrasound on Hypoxia-Induced Rat Chondrocyte Damage in TMJ Osteoarthritis Based on TMT Labeling Quantitative Proteomic Analysis
The Attenuating Effect of Low-Intensity Pulsed Ultrasound on Hypoxia-Induced Rat Chondrocyte Damage in TMJ Osteoarthritis Based on TMT Labeling Quantitative Proteomic Analysis. Sa Du, et al. Front Pharmacol. 2021;12:752734. PMC8712703, F6

Schematic diagram of the FAK signaling pathway showing that ECM proteins can gradually regulate the ITGA/B-FAK-PI3K-AKT signaling pathway.

Possible Homo sapiens genes, matched automatically to the figure's text: FYN, SHE, RHO, VASP, ILK, PDK1, BAD
